Module: Spermidine/putrescine transport system
KEGG module M00299
Type: Structural complex Pathway ko02010 Brite ko02000 Comment Substrate: Spermidine [CPD: C00315 ], Putrescine [CPD: C00134 ] Reference module
This entry has been withdrawn from the current release.

## Required orthologs, block by block
Step 1: complex of spermidine/putrescine transport system substrate-binding protein (potD, K11069) + spermidine/putrescine transport system permease protein (potC, K11070) + spermidine/putrescine transport system permease protein (potB, K11071) + spermidine/putrescine transport system ATP-binding protein (potA, K11072) Genes: E. coli potD, potC, potB, potA.

## Logical definition
K11069+K11070+K11071+K11072
